Reaction: citrate (MNXM1107752) [side 1] = citrate (MNXM1107752) [side 2]
Mass and charge balanced. Transport between compartments.
Compounds:
- citrate (MNXM1107752; chebi:16947), C6H5O7, charge -3, SMILES O=C([O-])CC(O)(CC(=O)[O-])C(=O)[O-]

The same reaction in each source database:
- BiGG: Citrate [periplasm] = Citrate [extracellular]
- BiGG: Citrate [cytosol] = Citrate [periplasm]
- BiGG: Citrate [peroxisome] = Citrate [cytosol]
- BiGG: Citrate [model boundary] = Citrate [extracellular]
- BiGG: Citrate [cytosol] = Citrate [mitochondrion]
- Rhea: citrate(in) = citrate(out)
- ModelSEED: Citrate [inside] = Citrate [outside]
- ModelSEED: Citrate [outside] = Citrate [inside]
- VMH: Citrate [extracellular] => Citrate [periplasm]
- VMH: Citrate [mitochondrion] => Citrate [cytosol]

Names: Citrate transport via diffusion (extracellular to periplasm); Citrate transport periplasm; Citrate transport, glyoxysome; Citrate exchange; Citratetransporter,mitochondrial; citrate transport via diffusion (extracellular to periplasm); CITtex; EX_cit_e; TRANS-RXNBWI-115394.ce; citrate transport; citrate transport via diffusion; CitEquiv; R_TCV5; R_TCX14; citrate transport, glyoxysome; R_CITg

Source identifiers: BiGG CITtex, BiGG CITtupp, BiGG CITx, BiGG EX_cit_e, BiGG HMR_4957, Rhea 33183, ModelSEED rxn08217, ModelSEED rxn10946, ModelSEED rxn30640, ModelSEED rxn31187, ModelSEED rxn31198, ModelSEED rxn34202, VMH CITtex, VMH HMR_4957
MetaNetX MNXR96756
